The positive arm of the circadian clock regulates xenobiotic-metabolizing genes and the response of flies to a toxic exposure
Circadian Clock Regulates Response to Pesticides in Drosophila via Conserved Pdp1 Pathway. Laura Michelle Beaver, et al. Toxicol Sci. 2010 Jun;115(2):513-520. PMC2871760, FIG. 5

Text mining of the figure suggests these Drosophila melanogaster genes: tim, per, Pdp1, Clk, cyc, Cyp6g1, Cyp6a2
